NGR1 (SGD:S000000416)
GO-CAM causal activity model. Organism: Saccharomyces cerevisiae S288C.

Annotated activities:
- NGR1 has mRNA binding [PMID 23222640]
- NGR1 acts in mitochondrion organization [PMID 14570877]
- NGR1 acts in 3'-UTR-mediated mRNA destabilization [PMID 14570877]
Other statements:
- NGR1 (located in P-body) [PMID 16885161]
- NGR1 (located in cytoplasm) [PMID 14562095]
- NGR1 (located in cytoplasmic stress granule) [PMID 18981231]
- NGR1 (located in cytoplasmic stress granule) [PMID 26777405]
- NGR1 (located in perinuclear region of cytoplasm) [PMID 14570877]